URM1 (SGD:S000001270)
Organism: Saccharomyces cerevisiae S288C
Type: Gene Ontology causal activity model

Annotated activities:
- URM1 acts in protein urmylation (input AHP1) [mutant phenotype: PMID 14555475]
- URM1 acts in tRNA wobble uridine modification [mutant phenotype: PMID 18755837]
- URM1 acts in cellular response to oxidative stress [mutant phenotype: PMID 14555475]
- URM1 acts in cell budding [genetic interaction: PMID 14551258]
- URM1 acts in tRNA wobble position uridine thiolation [mutant phenotype: PMID 19145231]
- URM1 acts in invasive growth in response to glucose limitation [genetic interaction: PMID 14551258]
- URM1 acts in protein urmylation [direct assay: PMID 10713047]
- URM1 has protein tag activity [direct assay: PMID 14551258]
Other statements:
- URM1 (located in cytoplasm) [direct assay: PMID 14551258]
- URM1 (located in nucleus) [high throughput direct assay: PMID 14562095]